RHEA:72395: K(+)(out) + 2 chloride(out) + Na(+)(out) = K(+)(in) + 2 chloride(in) + Na(+)(in)

Left side:
- K(+) [potassium(1+)] (outside): CHEBI:29103; formula K, charge 1; SMILES [K+]
- Na(+) [sodium(1+)] (outside): CHEBI:29101; formula Na, charge 1; SMILES [Na+]
- 2 x chloride (outside): CHEBI:17996; formula Cl, charge -1; SMILES [Cl-]
Right side:
- K(+) [potassium(1+)] (inside): CHEBI:29103; formula K, charge 1; SMILES [K+]
- Na(+) [sodium(1+)] (inside): CHEBI:29101; formula Na, charge 1; SMILES [Na+]
- 2 x chloride (inside): CHEBI:17996; formula Cl, charge -1; SMILES [Cl-]
Reaction SMILES (left to right): [K+].[Cl-].[Cl-].[Na+]>>[K+].[Cl-].[Cl-].[Na+]
Status: approved, transport across a membrane, chemically balanced.
Gene Ontology function: GO:0008511 sodium:potassium:chloride symporter activity
Cross-references: Reactome R-HSA-426086.3

Enzymes curated in Swiss-Prot (8 proteins, 6 organisms):
- Homo sapiens (Human): SLC12A2, Solute carrier family 12 member 2 (P55011; physiological direction left-to-right; experimental; PMID:7629105); SLC12A1, Solute carrier family 12 member 1 (Q13621; by similarity)
- Mus musculus (Mouse): Slc12a2, Solute carrier family 12 member 2 (P55012; physiological direction left-to-right; by similarity); Slc12a1, Solute carrier family 12 member 1 (P55014; experimental; PMID:11790783)
- Rattus norvegicus (Rat): Slc12a1, Solute carrier family 12 member 1 (P55016; experimental; PMID:8021284)
- Danio rerio (Zebrafish) (Brachydanio rerio): slc12a2, Solute carrier family 12 member 2 (A0A0G2KTI4; physiological direction left-to-right; by similarity)
- Oryctolagus cuniculus (Rabbit): SLC12A1, Solute carrier family 12 member 1 (P55015; by similarity)
- Squalus acanthias (Spiny dogfish): SLC12A2, Solute carrier family 12 member 2 (P55013; physiological direction left-to-right; by similarity)

Literature: PMID:9556622, PMID:17186942, PMID:7629105, PMID:11790783
